A biochemical reaction

Equation:
GTP + Polyphosphate <=> GDP + Polyphosphate

Compounds:
  GDP (C00035, C10H15N5O11P2)
  GTP (C00044, C10H16N5O14P3)
  Polyphosphate (C00404, H4P2O7(HPO3)n)

Substrate-product pairs:
  GDP / GTP (RC00002)

This reaction is GTP:polyphosphate phosphotransferase.
KEGG reaction R12747

Enzymes:
  GDP-polyphosphate phosphotransferase (EC 2.7.4.34)
